SERPINB12: innate immunity interactions
Curated in InnateDB. Organism: Homo sapiens.

BMI1 physically associates with SERPINB12 (physical association). coimmunoprecipitation, epithelial cell, prostate gland, PMID 24457600